Caption: Proposed pathway of MMA metabolism by Methylocella silvestris. Formaldehyde produced from this pathway is either assimilated as a carbon source through the serine cycle or further oxidized to CO2, and the ammonium produced is assimilated as a nitrogen source through the glutamine synthetase (GS)/glutamate synthase (GOGAT) pathway. e−, electron.
Paper: γ-Glutamylmethylamide Is an Essential Intermediate in the Metabolism of Methylamine by Methylocella silvestris . Yin Chen, et al. Appl Environ Microbiol. 2010 Jul;76(13):4530-4537. PMC2897447, F6
Pathway figure: Proposed pathway of MMA metabolism by Methylocella silvestris
